Relations of Homo sapiens CCDC122 in Comparative Toxicogenomics Database, through Pathway Commons

CCDC122 is affected by 3',5'-cyclic UMP; aflatoxin B1 [PMID 27153756]; bisphenol A [PMID 31601247]; sunitinib [PMID 31533062].